EC 2.6.1.127: spermidine--8-amino-7-oxononanoate transaminase

Reaction catalysed:
- (8S)-8-amino-7-oxononanoate + spermidine = N-(3-aminopropyl)-4-aminobutanal + (7R,8S)-7,8-diammoniononanoate
Comments:
- A pyridoxal 5'-phosphate enzyme.
- The enzyme, characterized from the plant Arabidopsis thaliana, differs from enzymes that catalyze a similar reaction by using spermidine as the amino group donor.
- The enzyme from Arabidopsis thaliana is bifunctional and also catalyzes EC 6.3.3.3.
- cf. EC 2.6.1.62 and EC 2.6.1.105.
Class: Transferases (EC 2.-.-.-) > Transferring nitrogenous groups (EC 2.6.-.-) > Transaminases (EC 2.6.1.-)
Rhea reactions: (8S)-8-amino-7-oxononanoate + spermidine = N-(3-aminopropyl)-4-aminobutanal + (7R,8S)-7,8-diammoniononanoate (RHEA:85507)
Cofactors recorded on its proteins: Mg(2+) (1), pyridoxal 5'-phosphate (1)
Pathways recorded on its proteins:
- Cofactor biosynthesis; biotin biosynthesis; biotin from 7,8-diaminononanoate (1)
- Cofactor biosynthesis; biotin biosynthesis; 7,8-diaminononanoate from 8-amino-7-oxononanoate (SAM route) (1)

Swiss-Prot proteins (1 in 1 organisms):
- Arabidopsis thaliana (Mouse-ear cress): BIO3-BIO1 (B0F481)
